GFAP (glial fibrillary acidic protein)
Signalling relations curated in SPIKE. Organism: Homo sapiens.

- Upstream: AURKB activates (+) GFAP by phosphorylation. C.elegans [Rogers 2002, PMID 11940606]
- Upstream: PRNP regulates (effect not stated) GFAP. Extracted automatically from Kegg XML filespath:hsa05060
- Upstream: NFIA regulates (effect not stated) GFAP by transcription regulation [Besnard 1991, PMID 1918004] [Miura 1990, PMID 2398353]
- Interacts with: TUBGCP4 (Y2H) [PMID 16189514]; MYO15B (IP) [PMID 16189514]; MYO3A [PMID 18602179]; PDZK1 (IP) [PMID 16189514]; S100A1 (IP) [PMID 16189514]; APP (Y2H) [PMID 17145710]; PSEN1 (IP) [PMID 16189514]; VIM (IP) [PMID 16189514]; PDLIM1 (IP) [PMID 16189514]; PDLIM7 (IP) [PMID 16189514, 16713569]; SH3YL1 (IP) [PMID 16189514]; GRAP2 (IP) [PMID 16189514]; RIBC2 (IP) [PMID 16189514]; MEN1 (IP) [PMID 12169273, 16189514]; POM121 (IP) [PMID 16189514, 16713569]; COL16A1 [PMID 18804107]; S100B (IP) [PMID 16189514]; KIAA0408 (IP) [PMID 16189514]; CEP76 (Y2H) [PMID 16189514, 17145710]; SRC (IP) [PMID 16189514]; STAT1 (Y2H) [PMID 20936779]